A KEGG ortholog group

## Functional classification
* KEGG Orthology (KO) > Brite Hierarchies > Protein families: metabolism > Cytochrome P450
* Cytochrome P450 > Cytochrome P450, bacteria type > CYP138 family

Name of this ortholog: cytochrome P450 family 138
KEGG ortholog K24192
Symbol: CYP138
EC: 1.14.-.-

## Genes in model organisms
* Mycobacterium tuberculosis H37Rv: cyp138

## Cross-references
* COG: COG2124

## References
* Kelkar DS et al. Proteogenomic analysis of Mycobacterium tuberculosis by high resolution mass spectrometry. Mol Cell Proteomics 10:M111.011627 (2011) doi:10.1074/mcp.M111.011445
